hsa-miR-6807-5p
Homo sapiens, miRTarBase

Content: experimentally tested microRNA to target interactions; genes are those of the organism named

Repressed targets with strong evidence (1):
- TMT1A (thiol methyltransferase 1A): Luciferase reporter assay, Western blotting, qRT-PCR, RNA pull down assay (site GGGGGCUGGGCGUGGUGGCUCAC); PMID 34790668

Weak evidence from HITS-CLIP, PMID 19536157 (23):
EHHADH, THOC5, RARS2, CBLL1, ATXN3, DUSP3, FPGS, MNT, FAXC, OTUD4, PHF12, VKORC1, XPOT, CORO1C, S1PR1, RILPL1, RHOH, PCLAF, NUP93, CD109, MED28, ATP9A, ZNF549

Weak evidence from HITS-CLIP, PMID 21572407 (1):
PCNX2

Weak evidence from HITS-CLIP, PMID 23313552 (55):
HS3ST1 ATP1B3 CD28 KLHL30 PDP2 TENT4B LIMD1 MRI1 CCDC198 PCP4L1 CNBP UACA CABP4 CCS CCL5 AMD1 SIRAL2 ZNF785 SLC35F5 LRIF1 CHCHD4 ZNF117 ZNF850 IFIT3 CCDC80
OSMR CAPZA2 ACOX1 MSL2 RRP7A ZNHIT6 CACNG8 RABGAP1L RNF115 KDSR ANKS4B PARP2 TNIP3 GAPVD1 SUMO2 ATP6V1G1 AP3B2 LRRD1 ZNF878 SNRPD1 MYLK3 RTN2 GTF2H3 ZYG11A DBT
GK5 FTO GNG4 PNPLA3 ZNF548

Weak evidence from HITS-CLIP, PMID 23706177 (18):
- CD96 (CD96 molecule)
- CDNF (cerebral dopamine neurotrophic factor)
- DUSP19 (dual specificity phosphatase 19)
- F2RL2 (coagulation factor II thrombin receptor like 2)
- FAM227A (family with sequence similarity 227 member A)
- JAM2 (junctional adhesion molecule 2)
- MUC20 (mucin 20, cell surface associated)
- NRXN3 (neurexin 3)
- NUP205 (nucleoporin 205)
- PLCXD1 (phosphatidylinositol specific phospholipase C X domain containing 1)
- PRXL2C (peroxiredoxin like 2C)
- QPCTL (glutaminyl-peptide cyclotransferase like)
- RAB11FIP1 (RAB11 family interacting protein 1)
- RAB19 (RAB19, member RAS oncogene family)
- RFC2 (replication factor C subunit 2)
- WDR73 (WD repeat domain 73)
- ZFAND4 (zinc finger AN1-type containing 4)
- ZNF852 (zinc finger protein 852)

Weak evidence from HITS-CLIP, PMID 23824327 (43):
ACO1 ACSM2A AK2 AMER3 ARGFX CCL22 CKAP4 COPS8 CYP27C1 DAAM1 GPR75 HM13 IDE KLHL21 KRTAP5-9 LNPK MEIOC METTL14 MSANTD4 NDUFAF6 NIPAL3 NLRP12 OCIAD2 PFKM PLCE1
PNRC1 POLR3F SACK1C SIGLEC9 SLC24A4 SMOC2 SRGAP2 STAT3 STX7 SYNJ2BP TBC1D25 TIPE1 TPST2 TRAF1 TRUB2 UNKL ZNF175 ZNF320

Weak evidence from HITS-CLIP, PMID 24906430 (1):
TBC1D24

Weak evidence from HITS-CLIP, PMID 27418678 (5):
CYB5R4, DFFA, MPPE1, SPTLC2, TSPAN14

Weak evidence from PAR-CLIP, PMID 20371350 (16):
- FEN1 (flap structure-specific endonuclease 1)
- ALG14 (ALG14 UDP-N-acetylglucosaminyltransferase subunit)
- EPM2AIP1 (EPM2A interacting protein 1)
- CDCP1 (CUB domain containing protein 1)
- TRAF6 (TNF receptor associated factor 6)
- LRIG2 (leucine rich repeats and immunoglobulin like domains 2)
- GCFC2 (GC-rich sequence DNA-binding factor 2)
- PPP1R16B (protein phosphatase 1 regulatory subunit 16B)
- ZNF680 (zinc finger protein 680)
- SMC4 (structural maintenance of chromosomes 4)
- FADS6 (fatty acid desaturase 6)
- DGKE (diacylglycerol kinase epsilon)
- NDUFA7 (NADH:ubiquinone oxidoreductase subunit A7)
- CCR4 (C-C motif chemokine receptor 4)
- GOLPH3L (golgi phosphoprotein 3 like)
- DNAH10OS (dynein axonemal heavy chain 10 opposite strand)

Weak evidence from PAR-CLIP, PMID 21572407 (10):
AHCYL2, CENPN, ITGA3, MYO1C, PIP5K1C, RHOC, SMURF2, ZCCHC9, ZNF431, ZNF695

Weak evidence from PAR-CLIP, PMID 22012620 (7):
DSN1, GRIN2B, KXD1, RBM23, TXK, WDR97, ZBTB49

Weak evidence from PAR-CLIP, PMID 22100165 (27):
C16orf54 CLIC5 CLVS2 CSRP1 CUL3 EMC1 IL17RA INPP5B KIF6 LINC00598 LYSET MTX3 PDE7A PPIP5K2 PPP1R15B PRLR PSMG1 SEM1 SERPINB3 SERPINB4 SLC25A43 SLC9A8 TBX18 TFPI TMEM106B
TMX1 ZFP91

Weak evidence from PAR-CLIP, PMID 22291592 (6):
RGS11 KIF18B ARHGAP15 SLC16A10 KREMEN1 CAMK4

Weak evidence from PAR-CLIP, PMID 23446348 (175):
TMCO1 TRIM58 ZNF563 PSD4 CEP78 FBXO6 CEP89 FGD6 MAP3K20 ARPIN-AP3S2 SLC30A2 CALCOCO2 TTLL12 RBM28 UBE2G2 RAB4A EIF3F COMTD1 CERT1 ZNF791 NKD1 ABCB11 LRRC27 DNAJC10 RAB11FIP4
TMEM38A MCM8 MED16 C1orf50 PRIM1 BMP8A HYCC2 IKZF3 SLC35F6 QSOX1 ZNF354B TRIM24 POLR3A F2RL3 BLOC1S3 KCNA7 SPHAR ESR2 FBXO41 FANCA KIF1C EBNA1BP2 NR2F6 TMEM59 TYRO3
PYCARD RBM4B KBTBD6 SERF2 CPM TCF23 GPR157 LSM11 KPNA1 SDHAF1 SBNO1 ARLN SMIM14 SLC16A13 TAL1 ZNF799 AP3S2 SLC67A2 ZNF526 SNAP47 RNF222 SLC28A1 FOXK1 LSM3 AGO3
LMTK2 ZNF277 AQR CCDC30 GNB5 INTU MEAK7 BMP8B RPL35A MINDY1 QRFPR TNRC6B ZNF682 NKAP CD36 HMGB1 RAB11B MIXL1 C1orf220 TRPM1 KLHL27 SFTPB DSTYK SLC1A5 IFT38
RAB42 COX19 ZNF491 GGA2 ZNF460 NPR1 PROM2 CCBE1 SLC2A8 RAB9A MED18 TSLIG2 FN3KRP FOSL2 FYRD1 CREB1 KCNK6 ZNF730 SAV1 DIS3L STMP1 NPEPPS RPL23 KDELR1 MRNIP
KCTD21 PAICS FMC1 CEP72 GRK7 ZNF565 MRPL52 RAB3IP NEK8 SIGLEC11 IL6R EFCAB5 CIAO1 INKA2 CLK4 NINJ1 PHLDA3 CNKSR3 DDX19B ABHD15 TAOK1 ICMT ANKRD62 FIG4 BCL2L2
KCNE3 ASH2L ABRAXAS1 ISY1 IMPA1 PLA2G12A DNAAF10 XIAP ZFP14 VDR PRPF4 TMEM134 MS4A4A COX6B1 SLC25A15 NCAPD2 DVL3 KCNMB1 COG7 SLC30A5 STAR NIPAL1 ZNF514 CASP16P KPNA6

Weak evidence from PAR-CLIP, PMID 23592263 (56):
- GABPB1 (GA binding protein transcription factor subunit beta 1)
- SLC35E3 (solute carrier family 35 member E3)
- CHSY1 (chondroitin sulfate synthase 1)
- KATNAL1 (katanin catalytic subunit A1 like 1)
- LGSN (lengsin, lens protein with glutamine synthetase domain)
- TAF1D (TATA-box binding protein associated factor, RNA polymerase I subunit D)
- ZFP42 (ZFP42 zinc finger protein)
- CPA4 (carboxypeptidase A4)
- KRR1 (KRR1 small subunit processome component)
- SMARCD1 (SWI/SNF related BAF chromatin remodeling complex subunit D1)
- RESF1 (retroelement silencing factor 1)
- RRM1 (ribonucleotide reductase catalytic subunit M1)
- IAH1 (isoamyl acetate hydrolyzing esterase 1 (putative))
- CCDC77 (coiled-coil domain containing 77)
- LRG1 (leucine rich alpha-2-glycoprotein 1)
- ADORA2B (adenosine A2b receptor)
- RFT1 (RFT1 glycolipid translocator homolog)
- MXRA7 (matrix remodeling associated 7)
- F11R (F11 receptor)
- SCO1 (synthesis of cytochrome C oxidase 1)
- TLCD2 (TLC domain containing 2)
- SACK1B (scaffolding CK1 anchoring protein B)
- ACOT9 (acyl-CoA thioesterase 9)
- NUFIP2 (nuclear FMR1 interacting protein 2)
- ZNF500 (zinc finger protein 500)
- VPS52 (VPS52 subunit of GARP complex)
- EGF (epidermal growth factor)
- PURB (purine rich element binding protein B)
- SGPP2 (sphingosine-1-phosphate phosphatase 2)
- DTX3L (deltex E3 ubiquitin ligase 3L)
- GABRR2 (gamma-aminobutyric acid type A receptor subunit rho2)
- TIPIN (TIMELESS interacting protein)
- AHR (aryl hydrocarbon receptor)
- MSANTD2 (Myb/SANT DNA binding domain containing 2)
- OPA3 (outer mitochondrial membrane lipid metabolism regulator OPA3)
- ATP5MJ (ATP synthase membrane subunit j)
- NDRG3 (NDRG family member 3)
- RRM2 (ribonucleotide reductase regulatory subunit M2)
- ZFP69B (ZFP69 zinc finger protein B)
- RHD (Rh blood group D antigen)
- PIGS (phosphatidylinositol glycan anchor biosynthesis class S)
- NEDD4L (NEDD4 like E3 ubiquitin protein ligase)
- ZNF585B (zinc finger protein 585B)
- PAPOLA (poly(A) polymerase alpha)
- PANK2 (pantothenate kinase 2)
- HAVCR1 (hepatitis A virus cellular receptor 1)
- SPPL2A (signal peptide peptidase like 2A)
- TCEA3 (transcription elongation factor A3)
- TTLL1 (TTL family tubulin polyglutamylase complex subunit L1)
- UGGT1 (UDP-glucose glycoprotein glucosyltransferase 1)
- CRISPLD2 (cysteine rich secretory protein LCCL domain containing 2)
- LYRM4 (LYR motif containing 4)
- RNF144B (ring finger protein 144B)
- CYP20A1 (cytochrome P450 family 20 subfamily A member 1)
- TMEM209 (transmembrane protein 209)
- PDE11A (phosphodiesterase 11A)

Weak evidence from PAR-CLIP, PMID 23708386 (4):
SYN3, USP46, IGSF3, ULK2

Weak evidence from PAR-CLIP, PMID 26701625 (36):
- FBRS (fibrosin)
- POFUT4 (protein O-fucosyltransferase 4)
- NFIX (nuclear factor I X)
- ENPP1 (ectonucleotide pyrophosphatase/phosphodiesterase 1)
- C17orf75 (chromosome 17 open reading frame 75)
- GEN1 (GEN1 structure-specific endonuclease)
- TRAPPC2 (trafficking protein particle complex subunit 2)
- PRPS1 (phosphoribosyl pyrophosphate synthetase 1)
- PRR12 (proline rich 12)
- VKORC1L1 (vitamin K epoxide reductase complex subunit 1L1)
- TTC9C (tetratricopeptide repeat domain 9C)
- BLCAP (BLCAP apoptosis inducing factor)
- NAB2 (NGFI-A binding protein 2)
- GDF15 (growth differentiation factor 15)
- MED17 (mediator complex subunit 17)
- PIGP (phosphatidylinositol glycan anchor biosynthesis class P)
- PIK3CD (phosphatidylinositol-4,5-bisphosphate 3-kinase catalytic subunit delta)
- ZNF560 (zinc finger protein 560)
- PCDHB16 (protocadherin beta 16)
- PLCD3 (phospholipase C delta 3)
- PGBD4 (piggyBac transposable element derived 4)
- NUP62 (nucleoporin 62)
- ORAI2 (ORAI calcium release-activated calcium modulator 2)
- WDR5B (WD repeat domain 5B)
- EVI5 (ecotropic viral integration site 5)
- SPEM1 (spermatid maturation 1)
- SLC5A5 (solute carrier family 5 member 5)
- MYPN (myopalladin)
- ACBD5 (acyl-CoA binding domain containing 5)
- MAPKAPK5 (MAPK activated protein kinase 5)
- VPS18 (VPS18 core subunit of CORVET and HOPS complexes)
- PHF7 (PHD finger protein 7)
- NCOR2 (nuclear receptor corepressor 2)
- CAPZB (capping actin protein of muscle Z-line subunit beta)
- CD180 (CD180 molecule)
- ATG12 (autophagy related 12)

Weak evidence from PAR-CLIP, PMID 27292025 (93):
VHLL, GNL3L, FUS, FZD4, MTDH, HAUS3, NDUFB11, ARPP19, ZC3H8, FBXW2, TATDN3, LEPROT, C6orf132, DNAJC22, HSD17B12, NAA30, DOCK11, PTDSS2, LAX1, STYX, ANKDD1A, GARIN1A, PLEKHG2, PPP1R3G, MAN1C1,
CDK9, ARPIN, RNF11, TTC39C, TIGAR, OPRK1, CBFA2T2, SLC12A8, FCRL2, SFXN3, TACO1, SNRNP35, PDK1, STRIP2, IREB2, HECW2, MAGI3, ANKMY1, EEF2K, RTL8C, RNF24, TRIM72, BNIP2, TRPV1, CA6,
TMED4, GTF3C6, GPR37L1, SLC27A4, FBXO33, ABCF1, CDR1, PTK6, RNF125, ZNF619, PPM1K, AP5S1, ADSL, LIPH, TXNDC15, PER1, KCNE4, TMEM33, ZNF35, ATF7IP, SRSF7, CHP1, RLIM, FBXO47, BKGD,
CAD, TMEM216, ARHGEF39, VCAM1, FLCN, ZNF70, NCAPG2, PPIL4, ESCO2, SSTR2, MPZL3, ALDOA, ZNF280C, L2HGDH, TGIF1, VWCE, TRIM65, PPP1R12B
